Cytochrome c oxidase subunit 1 (gene COI, UniProt Q7JAT4, BMDBP00036)

Organism: Bos taurus
Type: enzyme
General function: Energy production and conversion
Specific function: Cytochrome c oxidase is the component of the respiratory chain that catalyzes the reduction of oxygen to water. Subunits 1-3 form the functional core of the enzyme complex. CO I is the catalytic subunit of the enzyme. Electrons originating in cytochrome c are transferred via the copper A center of subunit 2 and heme A of subunit 1 to the bimetallic center formed by heme A3 and copper B.

Pathways
Energy metabolism; Oxidative phosphorylation

Associated metabolites
Copper; Heme